Cckbr (MGI:MGI:99479)
GO-CAM causal activity model. Organism: Mus musculus.

Annotated activities:
- Cckbr acts causally upstream of or within gland development [PMID 15476751]
- Cckbr acts causally upstream of or within pH reduction [PMID 19448635]
- Cckbr acts causally upstream of or within digestive tract development (results in development of stomach mucosa) [PMID 15476751]
- Cckbr acts causally upstream of or within gastric acid secretion [PMID 15476751]
- Cckbr has protein binding; input Cck; occurs in brain [PMID 8876222]
- Cckbr has protein binding; input Gast; occurs in pancreas [PMID 8876222]
- Cckbr has protein binding; input Gast; occurs in brain [PMID 8876222]
- Cckbr has protein binding; input Cck; occurs in pancreas [PMID 8876222]
Other statements:
- Cckbr (located in membrane (part of brain)) [PMID 8876222]
- Cckbr (located in membrane (part of pancreas)) [PMID 8876222]